vacuolar protein sorting-associated protein 26C
KEGG ortholog K25730
Symbol: VPS26C

Functional classification
* KEGG Orthology (KO) > Brite Hierarchies > Protein families: genetic information processing > Membrane trafficking
* Membrane trafficking > Protein recycling > Others > Retriever complex

Genes in model organisms
* Homo sapiens (human): VPS26C
* Mus musculus (house mouse): Vps26c
* Drosophila melanogaster (fruit fly): CG4074
* Arabidopsis thaliana (thale cress): AT1G48550
* Rattus norvegicus (rat): Vps26c
* Danio rerio (zebrafish): vps26c

References
* Nakamura A et al. Isolation of a novel human gene from the Down syndrome critical region of chromosome 21q22.2. J Biochem 122:872-7 (1997) PMID:9399594
